2-Methylthio-N6-dimethylallyladenine in tRNA (cpd31322) in ModelSEED biochemistry

formula C26H36N5O19P3R2S, charge -4, mass 0.0

Synonyms: 2-Methylthio-N6-isopentenyladenine in tRNA; ms2i6A in tRNA

KEGG C20753

Formed in:
- 2 S-Adenosyl-L-methionine + tRNA containing 6-isopentenyladenosine + S-donor <=> S-Adenosyl-homocysteine + L-Methionine + 5'-Deoxyadenosine + 2-Methylthio-N6-dimethylallyladenine in tRNA (rxn40391, EC 2.8.4.3)
- S-Adenosyl-L-methionine + 2-Thio-N6-dimethylallyladenine in tRNA <=> S-Adenosyl-homocysteine + H+ + 2-Methylthio-N6-dimethylallyladenine in tRNA (rxn40393)